MNXR129560: beta-lactamase

Reaction: cefsulodin + H2O = Substituted beta-amino acid
Not balanced or not checked.
Compounds:
- cefsulodin (MNXM46004; chebi:3507), C22H20N4O8S2, charge 0, SMILES NC(=O)C1=CC=[N+](CC2=C(C(=O)[O-])N3C(=O)[C@@H](NC(=O)[C@@H](C4=CC=CC=C4)S(=O)(=O)O)[C@H]3SC2)C=C1
- H2O (WATER; mnx:WATER), H2O, charge 0, SMILES [H]O[H]
- Substituted beta-amino acid (MNXM740674; sabiorkM:6865)
EC numbers: 3.5.2.6 (beta-lactamase)

The same reaction in each source database:
- SABIO-RK 10253: H2O + Cefsulodin = Substituted beta-amino acid
